OptFlux repository model iIN800: Starch and sucrose metabolism
Organism: Saccharomyces cerevisiae S288C
7 reactions and 7 genes.

- UDP-glucose_C15H24N2O17P2 -> 1,3-beta-D-glucan + UDP_C9H14N2O12P2 in the cytosol. 1,3-beta-glucan synthase component GSC2 (EC 2.4.1.34), encoded by GSC2 [YGR032W].
- 1,3-beta-D-glucan -> alpha-D-glucose_C6H12O6 in the cytosol. Glucan 1,3-beta-glucosidase (EC 3.2.1.58), encoded by BGL2 [YGR282C].
- 1,3-beta-D-glucan -> alpha-D-glucose_C6H12O6 in the cytosol. Glucan 1,3-beta-glucosidase (EC 3.2.1.58), encoded by SPR1 [YOR190W].
- 1,3-beta-D-glucan -> alpha-D-glucose_C6H12O6 in the cytosol. Glucan 1,3-beta-glucosidase 2 (EC 3.2.1.58), encoded by EXG2 [YDR261C].
- 1,3-beta-D-glucan -> alpha-D-glucose_C6H12O6 in the cytosol. Glucan 1,3-beta-glucosidase I/II (EC 3.2.1.58), encoded by EXG1 [YLR300W].
- UDP-glucose_C15H24N2O17P2 -> 1,3-beta-D-glucan + UDP_C9H14N2O12P2 in the cytosol. 1,3-beta-D-glucan-UDP glucosyltransferase (EC 2.4.1.34), encoded by FKS1 [YLR342W].
- UDP-glucose_C15H24N2O17P2 -> 1,3-beta-D-glucan + UDP_C9H14N2O12P2 in the cytosol. 1,3-beta-glucan synthase component FKS3 (EC 2.4.1.34), encoded by FKS3 [YMR306W].